Regulon: PSPTO1352 regulon
Organism: Pseudomonas syringae pv. tomato str. DC3000
Source: RegPrecise 3
Regulator type: Transcription factor
Size: 10 genes in 1 operons
Method: comparative genomics reconstruction; positions are relative to the first gene's start codon
Regulator family: GntR/Others
Regulator locus tag: PSPTO1352
Regulog: PSPTO1352 - Pseudomonadaceae

Regulated operons:
- PSPTO1361-PSPTO1360-PSPTO1359-PSPTO1358-amiE-PSPTO1356-PSPTO1355-PSPTO1354-PSPTO1353-PSPTO1352. Site: TCTTGTATACATGA at -26 (score 5.1). Genes: PSPTO1361: Amidase family protein; PSPTO1360: Bmp family protein; PSPTO1359: ABC transporter, permease protein; PSPTO1358: ABC transporter, permease protein; amiE (PSPTO1357): Formamidase amiF (EC 3.5.1.49); PSPTO1356: Isochorismatase (EC 3.3.2.1); PSPTO1355: ABC transporter, ATP-binding protein; PSPTO1354: Isochorismatase (EC 3.3.2.1); PSPTO1353: no significant database hits; PSPTO1352: Transcriptional regulator, GntR family.
